Curated chemical-gene interactions, Comparative Toxicogenomics Database (part 5 of 5)
Organism: Mus musculus

- [diethyl phthalate co-treated with Diethylhexyl Phthalate co-treated with diisononyl phthalate co-treated with Dibutyl Phthalate co-treated with the compound co-treated with butylbenzyl phthalate] affects the expression of TCHHL1 mRNA (PMID 39150890)
- [diethyl phthalate co-treated with Diethylhexyl Phthalate co-treated with diisononyl phthalate co-treated with Dibutyl Phthalate co-treated with the compound co-treated with butylbenzyl phthalate] affects the expression of TCP11X2 mRNA (PMID 39150890)
- [diethyl phthalate co-treated with Diethylhexyl Phthalate co-treated with diisononyl phthalate co-treated with Dibutyl Phthalate co-treated with the compound co-treated with butylbenzyl phthalate] affects the expression of TDRP mRNA (PMID 39150890)
- [diethyl phthalate co-treated with Diethylhexyl Phthalate co-treated with diisononyl phthalate co-treated with Dibutyl Phthalate co-treated with the compound co-treated with butylbenzyl phthalate] affects the expression of TFRC mRNA (PMID 39150890)
- [diethyl phthalate co-treated with Diethylhexyl Phthalate co-treated with diisononyl phthalate co-treated with Dibutyl Phthalate co-treated with the compound co-treated with butylbenzyl phthalate] affects the expression of TGFA mRNA (PMID 39150890)
- [diethyl phthalate co-treated with Diethylhexyl Phthalate co-treated with diisononyl phthalate co-treated with Dibutyl Phthalate co-treated with the compound co-treated with butylbenzyl phthalate] affects the expression of TGM2 mRNA (PMID 39150890)
- [diethyl phthalate co-treated with Diethylhexyl Phthalate co-treated with diisononyl phthalate co-treated with Dibutyl Phthalate co-treated with the compound co-treated with butylbenzyl phthalate] affects the expression of THBS3 mRNA (PMID 39150890)
- [diethyl phthalate co-treated with Diethylhexyl Phthalate co-treated with diisononyl phthalate co-treated with Dibutyl Phthalate co-treated with the compound co-treated with butylbenzyl phthalate] affects the expression of THBS4 mRNA (PMID 39150890)
- [diethyl phthalate co-treated with Diethylhexyl Phthalate co-treated with diisononyl phthalate co-treated with Dibutyl Phthalate co-treated with the compound co-treated with butylbenzyl phthalate] affects the expression of THSD4 mRNA (PMID 39150890)
- [diethyl phthalate co-treated with Diethylhexyl Phthalate co-treated with diisononyl phthalate co-treated with Dibutyl Phthalate co-treated with the compound co-treated with butylbenzyl phthalate] affects the expression of THSD7B mRNA (PMID 39150890)
- [diethyl phthalate co-treated with Diethylhexyl Phthalate co-treated with diisononyl phthalate co-treated with Dibutyl Phthalate co-treated with the compound co-treated with butylbenzyl phthalate] affects the expression of TLNRD1 mRNA (PMID 39150890)
- [diethyl phthalate co-treated with Diethylhexyl Phthalate co-treated with diisononyl phthalate co-treated with Dibutyl Phthalate co-treated with the compound co-treated with butylbenzyl phthalate] affects the expression of TMEM251 mRNA (PMID 39150890)
- [diethyl phthalate co-treated with Diethylhexyl Phthalate co-treated with diisononyl phthalate co-treated with Dibutyl Phthalate co-treated with the compound co-treated with butylbenzyl phthalate] affects the expression of TMEM50B mRNA (PMID 39150890)
- [diethyl phthalate co-treated with Diethylhexyl Phthalate co-treated with diisononyl phthalate co-treated with Dibutyl Phthalate co-treated with the compound co-treated with butylbenzyl phthalate] affects the expression of TMSB15B2 mRNA (PMID 39150890)
- [diethyl phthalate co-treated with Diethylhexyl Phthalate co-treated with diisononyl phthalate co-treated with Dibutyl Phthalate co-treated with the compound co-treated with butylbenzyl phthalate] affects the expression of TMSB15L mRNA (PMID 39150890)
- [diethyl phthalate co-treated with Diethylhexyl Phthalate co-treated with diisononyl phthalate co-treated with Dibutyl Phthalate co-treated with the compound co-treated with butylbenzyl phthalate] affects the expression of TMX1 mRNA (PMID 39150890)
- [diethyl phthalate co-treated with Diethylhexyl Phthalate co-treated with diisononyl phthalate co-treated with Dibutyl Phthalate co-treated with the compound co-treated with butylbenzyl phthalate] affects the expression of TNFAIP6 mRNA (PMID 39150890)
- [diethyl phthalate co-treated with Diethylhexyl Phthalate co-treated with Dibutyl Phthalate co-treated with the compound co-treated with diisononyl phthalate co-treated with butylbenzyl phthalate] results in decreased secretion of TNFRSF11B protein (PMID 38954831)
- [diethyl phthalate co-treated with Diethylhexyl Phthalate co-treated with diisononyl phthalate co-treated with Dibutyl Phthalate co-treated with the compound co-treated with butylbenzyl phthalate] affects the expression of TOB2 mRNA (PMID 39150890)
- [diethyl phthalate co-treated with Diethylhexyl Phthalate co-treated with diisononyl phthalate co-treated with Dibutyl Phthalate co-treated with the compound co-treated with butylbenzyl phthalate] affects the expression of TOR4A mRNA (PMID 39150890)
- [diethyl phthalate co-treated with Diethylhexyl Phthalate co-treated with diisononyl phthalate co-treated with Dibutyl Phthalate co-treated with the compound co-treated with butylbenzyl phthalate] affects the expression of TPI1 mRNA (PMID 39150890)
- [diethyl phthalate co-treated with Dibutyl Phthalate co-treated with the compound co-treated with Diethylhexyl Phthalate co-treated with butylbenzyl phthalate co-treated with diisononyl phthalate] results in decreased expression of TRAF3 mRNA (PMID 39947446)
- [diethyl phthalate co-treated with Diethylhexyl Phthalate co-treated with diisononyl phthalate co-treated with Dibutyl Phthalate co-treated with the compound co-treated with butylbenzyl phthalate] affects the expression of TRAP1 mRNA (PMID 39150890)
- [diethyl phthalate co-treated with Diethylhexyl Phthalate co-treated with diisononyl phthalate co-treated with Dibutyl Phthalate co-treated with the compound co-treated with butylbenzyl phthalate] affects the expression of TRARG1 mRNA (PMID 39150890)
- [diethyl phthalate co-treated with Diethylhexyl Phthalate co-treated with diisononyl phthalate co-treated with Dibutyl Phthalate co-treated with the compound co-treated with butylbenzyl phthalate] affects the expression of TRIB1 mRNA (PMID 39150890)
- [diethyl phthalate co-treated with Diethylhexyl Phthalate co-treated with diisononyl phthalate co-treated with Dibutyl Phthalate co-treated with the compound co-treated with butylbenzyl phthalate] affects the expression of TRIM6 mRNA (PMID 39150890)
- [diethyl phthalate co-treated with Diethylhexyl Phthalate co-treated with diisononyl phthalate co-treated with Dibutyl Phthalate co-treated with the compound co-treated with butylbenzyl phthalate] affects the expression of TTYH3 mRNA (PMID 39150890)
- [diethyl phthalate co-treated with Diethylhexyl Phthalate co-treated with diisononyl phthalate co-treated with Dibutyl Phthalate co-treated with the compound co-treated with butylbenzyl phthalate] affects the expression of TUBB3 mRNA (PMID 39150890)
- [diethyl phthalate co-treated with Diethylhexyl Phthalate co-treated with diisononyl phthalate co-treated with Dibutyl Phthalate co-treated with the compound co-treated with butylbenzyl phthalate] affects the expression of TUBB4A mRNA (PMID 39150890)
- [diethyl phthalate co-treated with Diethylhexyl Phthalate co-treated with diisononyl phthalate co-treated with Dibutyl Phthalate co-treated with the compound co-treated with butylbenzyl phthalate] affects the expression of TXNIP mRNA (PMID 39150890)
- [diethyl phthalate co-treated with Diethylhexyl Phthalate co-treated with diisononyl phthalate co-treated with Dibutyl Phthalate co-treated with the compound co-treated with butylbenzyl phthalate] affects the expression of TXNRD1 mRNA (PMID 39150890)
- [diethyl phthalate co-treated with Dibutyl Phthalate co-treated with the compound co-treated with Diethylhexyl Phthalate co-treated with butylbenzyl phthalate co-treated with diisononyl phthalate] results in decreased expression of UCP1 mRNA (PMID 37021957)
- [diethyl phthalate co-treated with Diethylhexyl Phthalate co-treated with diisononyl phthalate co-treated with Dibutyl Phthalate co-treated with the compound co-treated with butylbenzyl phthalate] affects the expression of UNC5D mRNA (PMID 39150890)
- [diethyl phthalate co-treated with Diethylhexyl Phthalate co-treated with diisononyl phthalate co-treated with Dibutyl Phthalate co-treated with the compound co-treated with butylbenzyl phthalate] affects the expression of USP18 mRNA (PMID 39150890)
- [diethyl phthalate co-treated with Diethylhexyl Phthalate co-treated with diisononyl phthalate co-treated with Dibutyl Phthalate co-treated with the compound co-treated with butylbenzyl phthalate] affects the expression of VAMP5 mRNA (PMID 39150890)
- [diethyl phthalate co-treated with Diethylhexyl Phthalate co-treated with diisononyl phthalate co-treated with Dibutyl Phthalate co-treated with the compound co-treated with butylbenzyl phthalate] affects the expression of VEGFD mRNA (PMID 39150890)
- [diethyl phthalate co-treated with Diethylhexyl Phthalate co-treated with diisononyl phthalate co-treated with Dibutyl Phthalate co-treated with the compound co-treated with butylbenzyl phthalate] affects the expression of VGLL4 mRNA (PMID 39150890)
- [diethyl phthalate co-treated with Diethylhexyl Phthalate co-treated with diisononyl phthalate co-treated with Dibutyl Phthalate co-treated with the compound co-treated with butylbenzyl phthalate] affects the expression of VOPP1 mRNA (PMID 39150890)
- [diethyl phthalate co-treated with Diethylhexyl Phthalate co-treated with diisononyl phthalate co-treated with Dibutyl Phthalate co-treated with the compound co-treated with butylbenzyl phthalate] affects the expression of WDR92 mRNA (PMID 39150890)
- [diethyl phthalate co-treated with Diethylhexyl Phthalate co-treated with diisononyl phthalate co-treated with Dibutyl Phthalate co-treated with the compound co-treated with butylbenzyl phthalate] affects the expression of WFS1 mRNA (PMID 39150890)
- [diethyl phthalate co-treated with Diethylhexyl Phthalate co-treated with diisononyl phthalate co-treated with Dibutyl Phthalate co-treated with the compound co-treated with butylbenzyl phthalate] results in increased expression of WNT4 mRNA (PMID 40323316)
- [diethyl phthalate co-treated with Diethylhexyl Phthalate co-treated with diisononyl phthalate co-treated with Dibutyl Phthalate co-treated with the compound co-treated with butylbenzyl phthalate] results in increased expression of WNT5B mRNA (PMID 40323316)
- [diethyl phthalate co-treated with Diethylhexyl Phthalate co-treated with diisononyl phthalate co-treated with Dibutyl Phthalate co-treated with the compound co-treated with butylbenzyl phthalate] results in increased expression of WNT7A mRNA (PMID 40323316)
- [diethyl phthalate co-treated with Diethylhexyl Phthalate co-treated with diisononyl phthalate co-treated with Dibutyl Phthalate co-treated with the compound co-treated with butylbenzyl phthalate] results in increased expression of WNT8B mRNA (PMID 40323316)
- [diethyl phthalate co-treated with Diethylhexyl Phthalate co-treated with diisononyl phthalate co-treated with Dibutyl Phthalate co-treated with the compound co-treated with butylbenzyl phthalate] results in increased expression of WNT9A mRNA (PMID 40323316)
- [diethyl phthalate co-treated with Diethylhexyl Phthalate co-treated with diisononyl phthalate co-treated with Dibutyl Phthalate co-treated with the compound co-treated with butylbenzyl phthalate] results in increased expression of WT1 mRNA (PMID 40323316)
- [diethyl phthalate co-treated with Diethylhexyl Phthalate co-treated with diisononyl phthalate co-treated with Dibutyl Phthalate co-treated with the compound co-treated with butylbenzyl phthalate] affects the expression of XDH mRNA (PMID 39150890)
- [diethyl phthalate co-treated with Diethylhexyl Phthalate co-treated with diisononyl phthalate co-treated with Dibutyl Phthalate co-treated with the compound co-treated with butylbenzyl phthalate] affects the expression of ZBTB8B mRNA (PMID 39150890)
- [diethyl phthalate co-treated with Diethylhexyl Phthalate co-treated with diisononyl phthalate co-treated with Dibutyl Phthalate co-treated with the compound co-treated with butylbenzyl phthalate] affects the expression of ZDHHC23 mRNA (PMID 39150890)
- [diethyl phthalate co-treated with Diethylhexyl Phthalate co-treated with diisononyl phthalate co-treated with Dibutyl Phthalate co-treated with the compound co-treated with butylbenzyl phthalate] affects the expression of ZFP280B mRNA (PMID 39150890)
- [diethyl phthalate co-treated with Diethylhexyl Phthalate co-treated with diisononyl phthalate co-treated with Dibutyl Phthalate co-treated with the compound co-treated with butylbenzyl phthalate] affects the expression of ZFP330 mRNA (PMID 39150890)
- [diethyl phthalate co-treated with Diethylhexyl Phthalate co-treated with diisononyl phthalate co-treated with Dibutyl Phthalate co-treated with the compound co-treated with butylbenzyl phthalate] affects the expression of ZFP467 mRNA (PMID 39150890)
- [diethyl phthalate co-treated with Diethylhexyl Phthalate co-treated with diisononyl phthalate co-treated with Dibutyl Phthalate co-treated with the compound co-treated with butylbenzyl phthalate] affects the expression of ZFP503 mRNA (PMID 39150890)
- [diethyl phthalate co-treated with Diethylhexyl Phthalate co-treated with diisononyl phthalate co-treated with Dibutyl Phthalate co-treated with the compound co-treated with butylbenzyl phthalate] affects the expression of ZFP791 mRNA (PMID 39150890)

Effects on cell and tissue processes:
- [diethyl phthalate co-treated with Diethylhexyl Phthalate co-treated with Dibutyl Phthalate co-treated with diisononyl phthalate co-treated with the compound co-treated with butylbenzyl phthalate] results in decreased androstenedione secretion, in Ovarian Follicle (PMID 28013214)
- [diethyl phthalate co-treated with Diethylhexyl Phthalate co-treated with Dibutyl Phthalate co-treated with diisononyl phthalate co-treated with the compound co-treated with butylbenzyl phthalate] results in decreased antral ovarian follicle growth, in Ovarian Follicle (PMID 28013214)
- [Diethylhexyl Phthalate co-treated with diisononyl phthalate co-treated with the compound co-treated with Dibutyl Phthalate co-treated with diethyl phthalate co-treated with butylbenzyl phthalate] affects ATP metabolic process, in Epididymis, Spermatozoa (PMID 33711355)
- [[Diethylhexyl Phthalate co-treated with diisononyl phthalate co-treated with the compound co-treated with Dibutyl Phthalate co-treated with diethyl phthalate co-treated with butylbenzyl phthalate] affects ATP metabolic process] which results in decreased abundance of Adenosine Triphosphate, in Epididymis, Spermatozoa (PMID 33711355)
- [diethyl phthalate co-treated with Dibutyl Phthalate co-treated with the compound co-treated with Diethylhexyl Phthalate co-treated with butylbenzyl phthalate co-treated with diisononyl phthalate] results in increased blood vessel development, in Adipose Tissue, White (PMID 37021957)
- [diethyl phthalate co-treated with Dibutyl Phthalate co-treated with the compound co-treated with Diethylhexyl Phthalate co-treated with butylbenzyl phthalate co-treated with diisononyl phthalate] results in increased blood vessel development, in Adipose Tissue, Brown (PMID 37021957)
- [Diethylhexyl Phthalate co-treated with diisononyl phthalate co-treated with the compound co-treated with Dibutyl Phthalate co-treated with diethyl phthalate co-treated with butylbenzyl phthalate] results in increased cAMP-dependent protein kinase activity, in Epididymis, Spermatozoa (PMID 33711355)
- [Diethylhexyl Phthalate co-treated with diisononyl phthalate co-treated with the compound co-treated with Dibutyl Phthalate co-treated with diethyl phthalate co-treated with butylbenzyl phthalate] results in increased cell death, in Epididymis, Spermatozoa (PMID 33711355)
- [Diethylhexyl Phthalate co-treated with diisononyl phthalate co-treated with the compound co-treated with Dibutyl Phthalate co-treated with diethyl phthalate co-treated with butylbenzyl phthalate] results in decreased embryo development, in Epididymis, Spermatozoa (PMID 33711355)
- [Diethylhexyl Phthalate co-treated with Dibutyl Phthalate co-treated with diethyl phthalate co-treated with the compound co-treated with butylbenzyl phthalate co-treated with diisononyl phthalate] affects epididymis development, in Epididymis (PMID 30802670)
- [diethyl phthalate co-treated with Diethylhexyl Phthalate co-treated with Dibutyl Phthalate co-treated with diisononyl phthalate co-treated with the compound co-treated with butylbenzyl phthalate] results in decreased estradiol secretion, in Ovarian Follicle (PMID 28013214)
- [Diethylhexyl Phthalate co-treated with diethyl phthalate co-treated with Dibutyl Phthalate co-treated with butylbenzyl phthalate co-treated with diisononyl phthalate co-treated with the compound] affects estrogen metabolic process, in Serum (PMID 34597818)
- [[Diethylhexyl Phthalate co-treated with diethyl phthalate co-treated with Dibutyl Phthalate co-treated with butylbenzyl phthalate co-treated with diisononyl phthalate co-treated with the compound] affects estrogen metabolic process] which results in decreased abundance of Estradiol, in Serum (PMID 34597818)
- [diethyl phthalate co-treated with Diethylhexyl Phthalate co-treated with Dibutyl Phthalate co-treated with diisononyl phthalate co-treated with the compound co-treated with butylbenzyl phthalate] results in decreased estrone secretion, in Ovarian Follicle (PMID 28013214)
- [Diethylhexyl Phthalate co-treated with diisononyl phthalate co-treated with butylbenzyl phthalate co-treated with Dibutyl Phthalate co-treated with the compound co-treated with diethyl phthalate] affects estrous cycle, in Genitalia, Female (PMID 36929940)
- the compound results in increased fat cell differentiation, in 3T3 Cells (PMID 24155963)
- [Diethylhexyl Phthalate co-treated with diisononyl phthalate co-treated with the compound co-treated with Dibutyl Phthalate co-treated with diethyl phthalate co-treated with butylbenzyl phthalate] results in decreased fertilization, in Epididymis, Spermatozoa (PMID 33711355)
- [Diethylhexyl Phthalate co-treated with Dibutyl Phthalate co-treated with diethyl phthalate co-treated with the compound co-treated with butylbenzyl phthalate co-treated with diisononyl phthalate] results in decreased germ cell development, in Germ Cells (PMID 30802670)
- [diethyl phthalate co-treated with Diethylhexyl Phthalate co-treated with diisononyl phthalate co-treated with Dibutyl Phthalate co-treated with the compound co-treated with butylbenzyl phthalate] results in increased macrophage chemotaxis, in Uterus, Macrophages (PMID 40323316)
- [Diethylhexyl Phthalate co-treated with Dibutyl Phthalate co-treated with diethyl phthalate co-treated with the compound co-treated with butylbenzyl phthalate co-treated with diisononyl phthalate] affects male gonad development, in Testis (PMID 30802670)
- [diethyl phthalate co-treated with Dibutyl Phthalate co-treated with Diethylhexyl Phthalate co-treated with butylbenzyl phthalate co-treated with the compound co-treated with diisononyl phthalate] results in increased negative regulation of estradiol secretion, in Blood, Serum (PMID 37839492)
- [diethyl phthalate co-treated with Dibutyl Phthalate co-treated with Diethylhexyl Phthalate co-treated with butylbenzyl phthalate co-treated with the compound co-treated with diisononyl phthalate] results in increased negative regulation of testosterone secretion, in Blood, Serum (PMID 37839492)
- [diethyl phthalate co-treated with Dibutyl Phthalate co-treated with the compound co-treated with Diethylhexyl Phthalate co-treated with butylbenzyl phthalate co-treated with diisononyl phthalate] results in increased negative regulation of testosterone secretion, in Blood, Serum (PMID 39947446)
- [diethyl phthalate co-treated with Diethylhexyl Phthalate co-treated with Dibutyl Phthalate co-treated with diisononyl phthalate co-treated with the compound co-treated with butylbenzyl phthalate] results in decreased oocyte development, in Ovarian Follicle (PMID 28013214)
- [Diethylhexyl Phthalate co-treated with diethyl phthalate co-treated with Dibutyl Phthalate co-treated with butylbenzyl phthalate co-treated with diisononyl phthalate co-treated with the compound] affects ovarian follicle development, in Ovarian Follicle (PMID 34597818)
- [diethyl phthalate co-treated with Diethylhexyl Phthalate co-treated with Dibutyl Phthalate co-treated with diisononyl phthalate co-treated with the compound co-treated with butylbenzyl phthalate] inhibits the reaction [CGA protein results in increased ovulation], in Ovarian Follicle (PMID 33316053)
- [Diethylhexyl Phthalate co-treated with diisononyl phthalate co-treated with the compound co-treated with Dibutyl Phthalate co-treated with diethyl phthalate co-treated with butylbenzyl phthalate] results in increased peptidyl-tyrosine phosphorylation, in Epididymis, Spermatozoa (PMID 33711355)
- [diethyl phthalate co-treated with Diethylhexyl Phthalate co-treated with diisononyl phthalate co-treated with Dibutyl Phthalate co-treated with the compound co-treated with butylbenzyl phthalate] results in increased positive regulation of apoptotic process, in Ovary (PMID 33511402)
- [diethyl phthalate co-treated with Diethylhexyl Phthalate co-treated with diisononyl phthalate co-treated with Dibutyl Phthalate co-treated with the compound co-treated with butylbenzyl phthalate] results in increased positive regulation of cytokine production involved in inflammatory response, in Uterus (PMID 40323316)
- [diethyl phthalate co-treated with Diethylhexyl Phthalate co-treated with diisononyl phthalate co-treated with Dibutyl Phthalate co-treated with the compound co-treated with butylbenzyl phthalate] results in increased positive regulation of epithelial cell proliferation, in Endometrium, Epithelial Cells (PMID 40323316)
- [diethyl phthalate co-treated with Dibutyl Phthalate co-treated with the compound co-treated with Diethylhexyl Phthalate co-treated with butylbenzyl phthalate co-treated with diisononyl phthalate] results in increased positive regulation of mast cell differentiation, in Adipose Tissue, Brown, Mast Cells (PMID 37021957)
- [diethyl phthalate co-treated with Diethylhexyl Phthalate co-treated with Dibutyl Phthalate co-treated with diisononyl phthalate co-treated with the compound co-treated with butylbenzyl phthalate] inhibits the reaction [[CGA protein results in increased positive regulation of prostaglandin secretion] which results in increased secretion of Dinoprost], in Ovarian Follicle (PMID 33316053)
- [diethyl phthalate co-treated with Diethylhexyl Phthalate co-treated with Dibutyl Phthalate co-treated with diisononyl phthalate co-treated with the compound co-treated with butylbenzyl phthalate] inhibits the reaction [[CGA protein results in increased positive regulation of prostaglandin secretion] which results in increased secretion of Dinoprostone], in Ovarian Follicle (PMID 33316053)
- [Diethylhexyl Phthalate co-treated with diethyl phthalate co-treated with Dibutyl Phthalate co-treated with butylbenzyl phthalate co-treated with diisononyl phthalate co-treated with the compound] affects progesterone metabolic process, in Serum (PMID 34597818)
- [[Diethylhexyl Phthalate co-treated with diethyl phthalate co-treated with Dibutyl Phthalate co-treated with butylbenzyl phthalate co-treated with diisononyl phthalate co-treated with the compound] affects progesterone metabolic process] which results in decreased abundance of Progesterone, in Serum (PMID 34597818)
- [diethyl phthalate co-treated with Diethylhexyl Phthalate co-treated with Dibutyl Phthalate co-treated with diisononyl phthalate co-treated with the compound co-treated with butylbenzyl phthalate] affects the reaction [[CGA protein affects progesterone secretion] which affects the secretion of Progesterone], in Ovarian Follicle (PMID 33316053)
- [Diethylhexyl Phthalate co-treated with Dibutyl Phthalate co-treated with diethyl phthalate co-treated with the compound co-treated with butylbenzyl phthalate co-treated with diisononyl phthalate] results in decreased prostate gland development, in Prostate (PMID 30802670)
- [diethyl phthalate co-treated with Dibutyl Phthalate co-treated with the compound co-treated with Diethylhexyl Phthalate co-treated with butylbenzyl phthalate co-treated with diisononyl phthalate] affects regulation of adipose tissue development, in Adipose Tissue, White (PMID 37021957)
- [diethyl phthalate co-treated with Dibutyl Phthalate co-treated with the compound co-treated with Diethylhexyl Phthalate co-treated with butylbenzyl phthalate co-treated with diisononyl phthalate] affects regulation of adipose tissue development, in Adipose Tissue, Brown (PMID 37021957)
- [diethyl phthalate co-treated with Dibutyl Phthalate co-treated with the compound co-treated with Diethylhexyl Phthalate co-treated with butylbenzyl phthalate co-treated with diisononyl phthalate] affects regulation of cell diameter, in Adipose Tissue, Brown, Adipocytes (PMID 37021957)
- [diethyl phthalate co-treated with Diethylhexyl Phthalate co-treated with Dibutyl Phthalate co-treated with the compound co-treated with diisononyl phthalate co-treated with butylbenzyl phthalate] affects regulation of cytokine production involved in inflammatory response, in Ovary, Serum (PMID 38954831)
- [Diethylhexyl Phthalate co-treated with Dibutyl Phthalate co-treated with diethyl phthalate co-treated with the compound co-treated with butylbenzyl phthalate co-treated with diisononyl phthalate] results in decreased seminal vesicle development, in Seminal Vesicles (PMID 30802670)
- [Diethylhexyl Phthalate co-treated with Dibutyl Phthalate co-treated with diethyl phthalate co-treated with the compound co-treated with butylbenzyl phthalate co-treated with diisononyl phthalate] results in decreased seminiferous tubule development, in Seminiferous Tubules (PMID 30802670)
- [Diethylhexyl Phthalate co-treated with Dibutyl Phthalate co-treated with diethyl phthalate co-treated with the compound co-treated with butylbenzyl phthalate co-treated with diisononyl phthalate] results in decreased spermatid development, in Spermatids (PMID 30802670)
- [Diethylhexyl Phthalate co-treated with Dibutyl Phthalate co-treated with diethyl phthalate co-treated with the compound co-treated with butylbenzyl phthalate co-treated with diisononyl phthalate] results in decreased spermatogenesis, in Testis (PMID 30802670)
- [Diethylhexyl Phthalate co-treated with diisononyl phthalate co-treated with the compound co-treated with Dibutyl Phthalate co-treated with diethyl phthalate co-treated with butylbenzyl phthalate] results in increased sperm capacitation, in Epididymis, Spermatozoa (PMID 33711355)
- [Diethylhexyl Phthalate co-treated with Dibutyl Phthalate co-treated with diethyl phthalate co-treated with the compound co-treated with butylbenzyl phthalate co-treated with diisononyl phthalate] results in decreased sperm motility, in Epididymis (PMID 30802670)
- [Diethylhexyl Phthalate co-treated with diisononyl phthalate co-treated with the compound co-treated with Dibutyl Phthalate co-treated with diethyl phthalate co-treated with butylbenzyl phthalate] results in decreased sperm motility, in Epididymis, Spermatozoa (PMID 33711355)
- [Diethylhexyl Phthalate co-treated with diethyl phthalate co-treated with Dibutyl Phthalate co-treated with butylbenzyl phthalate co-treated with diisononyl phthalate co-treated with the compound] affects testosterone biosynthetic process, in Serum (PMID 34597818)
- [[Diethylhexyl Phthalate co-treated with diethyl phthalate co-treated with Dibutyl Phthalate co-treated with butylbenzyl phthalate co-treated with diisononyl phthalate co-treated with the compound] affects testosterone biosynthetic process] which results in decreased abundance of Testosterone, in Serum (PMID 34597818)
- [Diethylhexyl Phthalate co-treated with Dibutyl Phthalate co-treated with diethyl phthalate co-treated with the compound co-treated with butylbenzyl phthalate co-treated with diisononyl phthalate] results in decreased testosterone secretion, in Serum (PMID 30802670)
- [diethyl phthalate co-treated with Diethylhexyl Phthalate co-treated with Dibutyl Phthalate co-treated with diisononyl phthalate co-treated with the compound co-treated with butylbenzyl phthalate] results in decreased testosterone secretion, in Ovarian Follicle (PMID 28013214)

Compound: diisobutyl phthalate (MeSH C025605)
